Polyphenols
organism not stated, Comparative Toxicogenomics Database, MeSH D059808

Polyphenols binds to protein:
- NTS (PMID 16249055)

Effects on cell and tissue processes:
- Polyphenols results in increased positive regulation of response to oxidative stress (PMID 27989132)
